POLH (polymerase (DNA directed), eta)
Signalling relations curated in SPIKE. Organism: Homo sapiens.

- Upstream: PCNA activates (+) POLH by physical interaction. Ubiquitinated PCNA [Bienko 2005, PMID 16357261]
- Upstream: PCNA-RFC activates (+) POLH by physical interaction [Haracska 2001, PMID 11585903]
- Downstream: POLH activates (+) Damage processing by dephosphorylation [Haracska 2001, PMID 11585903]
- Downstream: POLH activates (+) GG-NER [Auclair 2010, PMID 20457011]
- Downstream: POLH activates (+) REV1 by physical interaction [Akagi 2009, PMID 19157994]
- Downstream: POLH activates (+) TLS [Auclair 2010, PMID 20457011] [Mogi 2008, PMID 18068156]
- Interacts with: UBC (Y2H) [PMID 16763556]; POLH (Y2H) [PMID 16763556]; POLH (Y2H) [PMID 16763556]; PCNA (IP) [PMID 16189514, 16763556]; MLH1 (IP) [PMID 19703417]